Ganglioside-GM1b (cpd37108) in ModelSEED biochemistry

formula C56H95N3O31R, charge -1; SMILES *C(=O)N[C@@H](CO[C@@H]1O[C@H](CO)[C@@H](O[C@@H]2O[C@H](CO)[C@H](O[C@@H]3O[C@H](CO)[C@H](O)[C@H](O[C@@H]4O[C@H](CO)[C@H](O)[C@H](O[C@]5(C(=O)[O-])C[C@H](O)[C@@H](NC(C)=O)C([C@H](O)[C@H](O)CO)O5)[C@H]4O)[C@H]3NC(C)=O)[C@H](O)[C@H]2O)[C@H](O)[C@H]1O)[C@H](O)/C=C/CCCCCCCCCCCCC

Synonyms: IV3Neu5AcGg4Cer; a ganglioside GM1b

MetaCyc Ganglioside-GM1b

Formed in:
- CMP-N-acetylneuraminate + CPD-19631 <=> CMP + H+ + Ganglioside-GM1b (rxn45548)
Consumed in:
- CMP-N-acetylneuraminate + Ganglioside-GM1b <=> CMP + H+ + Ganglioside-GD1c (rxn46293)